C1b-C2a:O1a-*:C1c-C2c; C1c-C2c:*-*:C1b+C6a+O2b-C2a+C6a+O2b
KEGG reaction class RC00349 (atom-type changes at the reaction centre, the different atoms and the matched atoms)

Substrate-product pairs
  Phosphoenolpyruvate / 2-Phospho-D-glycerate

Reactions
  2-Phospho-D-glycerate <=> Phosphoenolpyruvate + H2O (R00658)

Pathways
  Glycolysis / Gluconeogenesis (rn00010)
  Methane metabolism (rn00680)
  Metabolic pathways (rn01100)
  Biosynthesis of secondary metabolites (rn01110)
  Microbial metabolism in diverse environments (rn01120)
  Carbon metabolism (rn01200)
  Biosynthesis of amino acids (rn01230)

Orthologs
  enolase 1/2/3 [EC:4.2.1.11] (K01689)
  enolase 4 [EC:4.2.1.11] (K27394)
